Pikromycin biosynthetic gene cluster (DoBISCUIT)

Organism: Streptomyces venezuelae; strain ATCC 15439

Genes, in cluster order
- pikR2 (Pikro_00010, AF079138 154-1122, +): 23S rRNA adenine N-6-methyltransferase. 4.4 resistance
- pikR1 (Pikro_00020, AF079138 2293-1283, -): 23S rRNA adenine N-6-methyltransferase. 4.4 resistance; EC 2.1.1.-
  note: mls type resistance protein
  PMID 9770448: A gene cluster for macrolide antibiotic biosynthesis in Streptomyces venezuelae: architecture of metabolic diversity. (Proc Natl Acad Sci U S A. , 1998) PMID 26438831: Resistance to ketolide antibiotics by coordinated expression of rRNA methyltransferases in a bacterial producer of natural ketolides. (Proc Natl Acad Sci U S A. , 2015) Curator's comment: [PMID: 9770448](1998) 12員環骨格を持つMethymycin and Neomethymycinと、14員環骨格を持つNarbomycin and Pikromycinの生合成で共有されるclusterの同定。 PikR1: rRNA methyltransferase (mls resistance) pikR1 and pikR2はmacrolide-lincosamide-streptogramin B type resistant genesであり、たぶん細胞の自己防衛を供給する。 --- [PMID: 26438831](2015) PikR1 and PikR2 enzymesはそれぞれ、23S rRNA nucleotide A2058におけるN6アミノ基をmono- and dimethylateすることを確認。 Related Reference ACC Q6RX35 PmId PMID 15590712: Molecular basis of intrinsic macrolide resistance in clinical isolates of Mycobacterium fortuitum. (J Antimicrob Chemother. , 2005) Curator's comment: BLAST id47% Mycobacterium fortuitum Erm(39) M. fortuitum rRNA methylase gene erm(39)を同定。 erm(39)はmacrolide-lincosamide agentsへの抵抗性を与えたが(MIC >128 mg/L)、streptogramin Bには与えなかった。 ACC P07287 PmId PMID 7961464: Domain V of 23S rRNA contains all the structural elements necessary for recognition by the ErmE methyltransferase. (J Bacteriol. , 1994) PMID 7793855: Erythromycin resistance by ribosome modification. (Antimicrob Agents Chemother. , 1995) Curator's comment: BLAST id33% Saccharopolyspora erythraea (strain NRRL 23338)_ermE rRNA adenine N-6-met
- pikAI (Pikro_00030, AF079138 2912-16753, +): polyketide synthase. 1.1 PKS
  note: multifunctional polyketide synthase; contains a loading module, Pik module 1 and module 2
  modules and substrates: 0 methylmalonyl-CoA; 1 methylmalonyl-CoA; 2 malonyl-CoA
  domain order (lower case is inactive): KSQ - AT - ACP - KS - AT - KR - ACP - KS - AT - DH - KR - ACP
  PMID 9770448: A gene cluster for macrolide antibiotic biosynthesis in Streptomyces venezuelae: architecture of metabolic diversity. (Proc Natl Acad Sci U S A. , 1998) PMID 10421766: Elucidating the mechanism of chain termination switching in the picromycin/methymycin polyketide synthase. (Chem Biol. , 1999) PMID 10662693: Formation of functional heterologous complexes using subunits from the picromycin, erythromycin and oleandomycin polyketide synthases. (Chem Biol. , 2000) PMID 10713461: Genetic architecture of the polyketide synthases for methymycin and pikromycin series macrolides. (Gene. , 2000) PMID 25299319: Polyketide intermediate mimics as probes for revealing cryptic stereochemistry of ketoreductase domains. (ACS Chem Biol. , 2014) PMID 26027428: Functional Characterization of a Dehydratase Domain from the Pikromycin Polyketide Synthase. (J Am Chem Soc. , 2015) Curator's comment: [PMID: 9770448](1998) 12員環骨格を持つmethymycin, neomethymycinと、14員環骨格を持つnarbomycin, pikromycinの生合成で共有されるclusterの同定。 PikAI (4,613bp): PKS Loading module; KSQ, AT(P), ACP Module 1; KS, AT(P), KR, ACP Module 2; KS, AT(A), DH, KR, ACP pikAI のInsertion mutantではmethymycin, neomethymycin, or narbomycin, pikromycinの産生は見られない。それらの中間体蓄積もなし。 --- [PMID: 10421766](1999) pikAI-AIVをS. lividansで異種性発現し、12員環前駆体10-deoxymethynolideと14員環前駆体narbonolideの産生を確認。Pik TEII thioesterase(pikAV)も同時に発現させると産生レベルは増加するが、2つの化合物の比率は変わらない。 --- [PMID: 10662693](2000) pikAI, pikAII をクローニングし、erythromycinとoleandomycinのPKS genesと組み合わせて産物を確
- pikAII (Pikro_00040, AF079138 16858-28077, +): polyketide synthase. 1.1 PKS
  note: multifunctional polyketide synthase; contains Pik module 3 and module 4
  modules and substrates: 3 methylmalonyl-CoA; 4 methylmalonyl-CoA
  domain order (lower case is inactive): KS - AT - kr - ACP - KS - AT - DH - ER - KR - ACP
  PMID 9770448: A gene cluster for macrolide antibiotic biosynthesis in Streptomyces venezuelae: architecture of metabolic diversity. (Proc Natl Acad Sci U S A. , 1998) PMID 10421766: Elucidating the mechanism of chain termination switching in the picromycin/methymycin polyketide synthase. (Chem Biol. , 1999) PMID 10662693: Formation of functional heterologous complexes using subunits from the picromycin, erythromycin and oleandomycin polyketide synthases. (Chem Biol. , 2000) PMID 10713461: Genetic architecture of the polyketide synthases for methymycin and pikromycin series macrolides. (Gene. , 2000) PMID 25004372: Elucidation of the cryptic epimerase activity of redox-inactive ketoreductase domains from modular polyketide synthases by tandem equilibrium isotope exchange. (J Am Chem Soc. , 2014) PMID 26863427: Epimerase and Reductase Activities of Polyketide Synthase Ketoreductase Domains Utilize the Same Conserved Tyrosine and Serine Residues. (Biochemistry. , 2016) Curator's comment: [PMID: 9770448](1998) 12員環骨格を持つmethymycin, neomethymycinと、14員環骨格を持つnarbomycin, pikromycinの生合成で共有されるclusterの同定。 PikAII (3,739bp): PKS Module 3; KS, AT(P), KR0, ACP Module 4; KS, AT(P), DH, ER, KR, ACP KR0 = inactive KR --- [PMID: 10421766](1999) pikAI-AIVをS. lividansで異種性発現し、12員環前駆体10-deoxymethynolideと14員環前駆体narbonolideの産生を確認。Pik TEII thioesterase(pikAV)も同時に発現させると産生レベルは増加するが、2つの化合物の比率は変わらない。 --- [PMID: 10662693](2000) pikAI, pikAII をクローニングし、erythromycinとoleandomycinのPKS genesと組み合わせて産物を確認している。 --- 
- pikAIII (Pikro_00050, AF079138 28161-32849, +): polyketide synthase. 1.1 PKS
  note: multifunctional polyketide synthase; harbours Pik module 5
  modules and substrates: 5 methylmalonyl-CoA
  domain order (lower case is inactive): KS - AT - KR - ACP
  PMID 9770448: A gene cluster for macrolide antibiotic biosynthesis in Streptomyces venezuelae: architecture of metabolic diversity. (Proc Natl Acad Sci U S A. , 1998) PMID 10421766: Elucidating the mechanism of chain termination switching in the picromycin/methymycin polyketide synthase. (Chem Biol. , 1999) PMID 10662693: Formation of functional heterologous complexes using subunits from the picromycin, erythromycin and oleandomycin polyketide synthases. (Chem Biol. , 2000) PMID 10713461: Genetic architecture of the polyketide synthases for methymycin and pikromycin series macrolides. (Gene. , 2000) PMID 12696866: Iterative chain elongation by a pikromycin monomodular polyketide synthase. (J Am Chem Soc. , 2003) PMID 12733905: Expression and kinetic analysis of the substrate specificity of modules 5 and 6 of the picromycin/methymycin polyketide synthase. (J Am Chem Soc. , 2003) PMID 14531700: Substrate recognition and channeling of monomodules from the pikromycin polyketide synthase. (J Am Chem Soc. , 2003) PMID 15941278: Biochemical investigation of pikromycin biosynthesis employing native penta- and hexaketide chain elongation intermediates. (J Am Chem Soc. , 2005) PMID 17719493: Interrogating the molecular basis for multiple macrolactone ring formation by the pikromycin polyketide synthase. (Chem Biol. , 2007) PMID 19810731: Synthesis and biochemical analysis of complex chain-elongation intermediates for interrogation of molecular specificity in the erythromycin and pikrom
- pikAIV (Pikro_00060, AF079138 32952-36992, +): polyketide synthase. 1.1 PKS
  note: multifunctional polyketide synthase; harbours Pik module 6
  modules and substrates: 6 methylmalonyl-CoA
  domain order (lower case is inactive): KS - AT - ACP - TE
  PMID 9770448: A gene cluster for macrolide antibiotic biosynthesis in Streptomyces venezuelae: architecture of metabolic diversity. (Proc Natl Acad Sci U S A. , 1998) PMID 10421766: Elucidating the mechanism of chain termination switching in the picromycin/methymycin polyketide synthase. (Chem Biol. , 1999) PMID 10662693: Formation of functional heterologous complexes using subunits from the picromycin, erythromycin and oleandomycin polyketide synthases. (Chem Biol. , 2000) PMID 10676969: Alternative modular polyketide synthase expression controls macrolactone structure. (Nature. , 2000) PMID 10713461: Genetic architecture of the polyketide synthases for methymycin and pikromycin series macrolides. (Gene. , 2000) PMID 12031664: The hidden steps of domain skipping: macrolactone ring size determination in the pikromycin modular polyketide synthase. (Chem Biol. , 2002) PMID 12379101: Expression, site-directed mutagenesis, and steady state kinetic analysis of the terminal thioesterase domain of the methymycin/picromycin polyketide synthase. (Biochemistry. , 2002) PMID 12379102: Insights into channel architecture and substrate specificity from crystal structures of two macrocycle-forming thioesterases of modular polyketide synthases. (Biochemistry. , 2002) PMID 12696866: Iterative chain elongation by a pikromycin monomodular polyketide synthase. (J Am Chem Soc. , 2003) PMID 12733905: Expression and kinetic analysis of the substrate specificity of modules 5 and 6 of the picromycin/
- pikAV (Pikro_00070, AF079138 36989-37834, +): type II thioesterase. type II thioesterase; 1.4 Other
  note: Pik TEII, medium chain-length thioesterase
  PMID 9770448: A gene cluster for macrolide antibiotic biosynthesis in Streptomyces venezuelae: architecture of metabolic diversity. (Proc Natl Acad Sci U S A. , 1998) PMID 10421766: Elucidating the mechanism of chain termination switching in the picromycin/methymycin polyketide synthase. (Chem Biol. , 1999) PMID 10676969: Alternative modular polyketide synthase expression controls macrolactone structure. (Nature. , 2000) PMID 10713461: Genetic architecture of the polyketide synthases for methymycin and pikromycin series macrolides. (Gene. , 2000) PMID 11223265: The Streptomyces venezuelae pikAV gene contains a transcription unit essential for expression of enzymes involved in glycosylation of narbonolide and 10-deoxymethynolide. (Gene. , 2001) PMID 12368286: Biochemical evidence for an editing role of thioesterase II in the biosynthesis of the polyketide pikromycin. (J Biol Chem. , 2002) Curator's comment: [PMID: 9770448](1998) 12員環骨格を持つMethymycin and Neomethymycinと、14員環骨格を持つNarbomycin and Pikromycinの生合成で共有されるclusterの同定。 PikAV: TEII pikAV deletion/replacement mutantはmethymycin, neomethymycin or pikromycinを、wild-type S.venezuelaeと比べて5%以下しか産生しなかった。それらの中間体である10-deoxymethynolide or narbonolideの蓄積も検出されなかった。 --- [PMID: 10421766](1999) pikAI-AIVをS. lividansで異種性発現し、12員環前駆体10-deoxymethynolideと14員環前駆体narbonolideの産生を確認。Pik TEII thioesterase(pikAV)も同時に発現させると産生レベルは増加するが、2つの化合物の比率は変わらない。 --- [PMID: 10676969](2000) PikAIVのTE domain, TEII gene(pikAV)に関するmutantを作成。 TEII 単独ではpolyketide終結に十分でない
- desVIII (Pikro_00080, AF079762 39867-41075, +): glycosyltransferase helper protein. desosamine; 2.3 modification addition of sugar moiety
  PMID 9770448: A gene cluster for macrolide antibiotic biosynthesis in Streptomyces venezuelae: architecture of metabolic diversity. (Proc Natl Acad Sci U S A. , 1998) PMID 15161264: Characterization of the glycosyltransferase activity of desVII: analysis of and implications for the biosynthesis of macrolide antibiotics. (J Am Chem Soc. , 2004) PMID 15358425: New olivosyl derivatives of methymycin/pikromycin from an engineered strain of Streptomyces venezuelae. (FEMS Microbiol Lett. , 2004) PMID 20695498: Characterization of glycosyltransferase DesVII and its auxiliary partner protein DesVIII in the methymycin/picromycin biosynthetic pathway. (Biochemistry. , 2010) PMID 26552796: In vivo investigation to the macrolide-glycosylating enzyme pair DesVII/DesVIII in Saccharopolyspora erythraea. (Appl Microbiol Biotechnol. , 2016) Curator's comment: [PMID: 9770448](1998) 12員環骨格を持つMethymycin and Neomethymycinと、14員環骨格を持つNarbomycin and Pikromycinの生合成で共有されるclusterの同定。 DesVIII: Tautomerase? --- [PMID:15161264](2004) abstract glycosyltransferase DesVII のin vitro活性を実証。 十分な活性を得るには、塩基性pHと追加タンパク成分DesVIII を必要とする。 --- [PMID:15358425](2004) 内因性deoxusugar(dTDP-D-desosamine)の生合成に関する全体的なgene clusterを削除し、dTDP-4-keto-6-deoxyglucose(内因性のdesosamine中間体)またはdTDP-D-olivose(外因性)の生合成に必要な遺伝子で置換したS.venezuelae mutant株において、'sugar-flexible' glycosyltransferase(DesVII) は12員環と14員環両方のmacrolactonesがquinovose or olivoseでglycosylateされた10-deoxymethynolide and narbonolideを産生した。 またこれらのglycosylationにはDesVII に加えてDesVIII も必須
- desVII (Pikro_00090, AF079762 41223-42503, +): glycosyltransferase. desosamine; 2.3 modification addition of sugar moiety
  PMID 9770448: A gene cluster for macrolide antibiotic biosynthesis in Streptomyces venezuelae: architecture of metabolic diversity. (Proc Natl Acad Sci U S A. , 1998) PMID 15161264: Characterization of the glycosyltransferase activity of desVII: analysis of and implications for the biosynthesis of macrolide antibiotics. (J Am Chem Soc. , 2004) PMID 15358425: New olivosyl derivatives of methymycin/pikromycin from an engineered strain of Streptomyces venezuelae. (FEMS Microbiol Lett. , 2004) PMID 20695498: Characterization of glycosyltransferase DesVII and its auxiliary partner protein DesVIII in the methymycin/picromycin biosynthetic pathway. (Biochemistry. , 2010) PMID 23770075: Combinatorial biosynthesis and antibacterial evaluation of glycosylated derivatives of 12-membered macrolide antibiotic YC-17. (J Biotechnol. , 2013) PMID 26552796: In vivo investigation to the macrolide-glycosylating enzyme pair DesVII/DesVIII in Saccharopolyspora erythraea. (Appl Microbiol Biotechnol. , 2016) Curator's comment: [PMID: 9770448](1998) 12員環骨格を持つMethymycin and Neomethymycinと、14員環骨格を持つNarbomycin and Pikromycinの生合成で共有されるclusterの同定。 DesVII: Glycosyl transferase desosamine genesは1setしかないので、DesVII は基質として10-deoxymethynolide and narbonolideの両方を受け入れることができることが想定される。DesVII がdeoxysugar構造における差異を許容するということを、desVI の破壊が実証するという記述がDISCUSSIONにあるが、つながりがよくわからない。DesVI mutantではmethymycin, neomethymycin, narbomycin, and pikromycinを非産生、10-deoxymethynolide and narbonolideを蓄積。 --- [PMID:15161264](2004) abstract g
- desVI (Pikro_00100, AF079762 42593-43306, +): NDP-hexose N,N-dimethyltransferase. desosamine; 2.3 modification addition of sugar moiety; EC 2.1.1.-
  PMID 9770448: A gene cluster for macrolide antibiotic biosynthesis in Streptomyces venezuelae: architecture of metabolic diversity. (Proc Natl Acad Sci U S A. , 1998) PMID 12119032: Expression, purification, and characterization of two N,N-dimethyltransferases, tylM1 and desVI, involved in the biosynthesis of mycaminose and desosamine. (Biochemistry. , 2002) Curator's comment: [PMID: 9770448](1998) 12員環骨格を持つMethymycin and Neomethymycinと、14員環骨格を持つNarbomycin and Pikromycinの生合成で共有されるclusterの同定。 DesVI: N,N-Dimethyltransferase desI, desII, desIII, desIV, desV, desVI, and desVIII はdeoxysugar生合成を担う。 desVI のDeletion/replacement mutationにより、methymycin, neomethymycin, narbomycin, and pikromycinは非産生。それらのaglyconeである10-deoxymethynolide and narbonolideを蓄積。 --- [PMID: 12119032](2002)abstract N,N-dimethyltransferasesであるtylM1 and desVI の過剰発現、精製、触媒機能確認。 TylM1 and DesVI はhomodimeric proteinで、ほとんど同じ生化学的特性を持つ。 Related Reference ACC Q9F836 NITE Megalo_00060 PmId PMID 16514147: In vivo characterization of the dTDP-D-desosamine pathway of the megalomicin gene cluster from Micromonospora megalomicea. (Microbiology. , 2006) PMID 20418422: TDP-L-megosamine biosynthesis pathway elucidation and megalomicin a production in Escherichia coli. (Appl Environ Microbiol. , 2010) Curator's comment: 34th(Q9F836) 51%, 2e-60 Micromonospora megalomicea subsp. nigra_megDIII [Megalo_00060]NDP-hexose N,N-dimethyltransferase 異なる遺伝子セットを含んだオペロンによってE.coliで産生されたdTDP-sugar中間体のLC/MS/MS analysis。 megosamine生合成のみならず、desosamine生
- desR (Pikro_00110, AF079762 43373-45802, +): beta-glucosidase. extracellular reactivation; 4.4 resistance; EC 3.2.1.21
  note: putative extracellular protein involved in a resistance mechanism
  PMID 9770448: A gene cluster for macrolide antibiotic biosynthesis in Streptomyces venezuelae: architecture of metabolic diversity. (Proc Natl Acad Sci U S A. , 1998) PMID 14674753: Beta-glucosylation as a part of self-resistance mechanism in methymycin/pikromycin producing strain Streptomyces venezuelae. (Biochemistry. , 2003) Curator's comment: [PMID: 9770448](1998) 12員環骨格を持つMethymycin and Neomethymycinと、14員環骨格を持つNarbomycin and Pikromycinの生合成で共有されるclusterの同定。 DesR: beta-Glucosidase (involved in resistance mechanism) 細菌の自己防衛のためのdrug inactivation-reactivation cycleに関連することが示されている。 Ref23←titleのみ, pubmedにない。 Biosynthesis of Desosamine: Molecular Evidence Suggesting beta-Glucosylation as a Self-Resistance Mechanism in Methymycin/Neomethymycin Producing Strain, Streptomyces venezuelae. J. Am. Chem. Soc./1998 --- [PMID: 14674753](2003)abstract desRの破壊により、生物学的に不活性なglucosylated methymycin/neomethymycin productsが蓄積。 S. venezuelaeによって産生されるglucosylated methymycin/neomethymycinの加水分解できるbeta-glucosidaseとして、精製したDesRの触媒機能を確認。 desRは分泌タンパクに特徴的な配列を持つので、細胞外に輸送され、そこでglucosylated productsを活性化するために加水分解すると考えられる。 ただし、主要な自己抵抗性システムはPikR1 and PikR2による23S rRNAの修飾であり、このglycosylation/deglycosylationはS. venezuelaeにおいて二次的な自己防衛メカニズムである。 Related Reference ACC O68843 PmId PMID 9680207: Two glycosyltransferases and a glycosidase are involved in oleandomycin modification during its biosynthesis by Streptomyces antibioticus. (Mol Microbiol. , 1998) Curator's comment: 7th(O68843) 60%, 0.0 Streptomyces antibioticus_
- desV (Pikro_00120, AF079762 47030-45891, -): putative NDP-hexose C-3 aminotransferase. desosamine; 2.3 modification addition of sugar moiety; EC 2.6.1.-
  PMID 9770448: A gene cluster for macrolide antibiotic biosynthesis in Streptomyces venezuelae: architecture of metabolic diversity. (Proc Natl Acad Sci U S A. , 1998) PMID 17456741: Molecular architecture of DesV from Streptomyces venezuelae: a PLP-dependent transaminase involved in the biosynthesis of the unusual sugar desosamine. (Protein Sci. , 2007) Curator's comment: [PMID: 9770448](1998) 12員環骨格を持つMethymycin and Neomethymycinと、14員環骨格を持つNarbomycin and Pikromycinの生合成で共有されるclusterの同定。 DesV: Transaminase desVのDeletion/replacement mutationにより、methymycin, neomethymycin, narbomycin, and pikromycinは非産生。10-deoxymethynolide and narbonolideを蓄積。 --- [PMID: 17456741](2007) DesVの結晶構造解析。 同じくaminotransferaseであるDesIの構造解析論文と同じ著者らによる。 Related Reference ACC Q9F837 NITE Megalo_00050 PmId PMID 16514147: In vivo characterization of the dTDP-D-desosamine pathway of the megalomicin gene cluster from Micromonospora megalomicea. (Microbiology. , 2006) PMID 20418422: TDP-L-megosamine biosynthesis pathway elucidation and megalomicin a production in Escherichia coli. (Appl Environ Microbiol. , 2010) Curator's comment: 294th(Q9F837) 47%, 1e-77 Micromonospora megalomicea subsp. nigra_megDII TDP-3-keto-6-deoxyhexose 3-aminotransaminase [DoBISCUIT]NDP-hexose C-3 aminotransferase 異なる遺伝子セットを含んだオペロンによってE.coliで産生されたdTDP-sugar中間体のLC/MS/MS解析。セットの組み合わせによりMegDII の機能は確立されている。 MegDII は、desosamineとmegosamine両方の生合成において3-aminotransferaseとして働く。 基質は各経路で少し異なる。
- desIV (Pikro_00130, AF079762 48040-47027, -): dTDP-glucose 4,6-dehydratase. desosamine; 2.3 modification addition of sugar moiety; EC 4.2.1.46
  PMID 9770448: A gene cluster for macrolide antibiotic biosynthesis in Streptomyces venezuelae: architecture of metabolic diversity. (Proc Natl Acad Sci U S A. , 1998) PMID 14570895: High resolution X-ray structure of dTDP-glucose 4,6-dehydratase from Streptomyces venezuelae. (J Biol Chem. , 2004) Curator's comment: [PMID: 9770448](1998) 12員環骨格を持つMethymycin and Neomethymycinと、14員環骨格を持つNarbomycin and Pikromycinの生合成で共有されるclusterの同定。 DesIV: TDP-glucose 4,6-dehydratase dTDP-glucose → dTDP-4-keto-6-deoxyglucose desI, desII, desIII, desIV, desV, desVI, and desVIII はdeoxysugar生合成を担う。 --- [PMID: 14570895](2004) DesIVの反応産物dTDP-4-keto-6-deoxy-D-glucoseを測定することで酵素活性をみて、activeなDesIV proteinのみを結晶化に使用している。
- desIII (Pikro_00140, AF079762 49050-48172, -): putative glucose-1-phosphate thymidylyltransferase putative dTDP-glucose synthase. desosamine; 2.3 modification addition of sugar moiety; EC 2.7.7.24
  PMID 9770448: A gene cluster for macrolide antibiotic biosynthesis in Streptomyces venezuelae: architecture of metabolic diversity. (Proc Natl Acad Sci U S A. , 1998) Curator's comment: [PMID: 9770448](1998) 12員環骨格を持つMethymycin and Neomethymycinと、14員環骨格を持つNarbomycin and Pikromycinの生合成で共有されるclusterの同定。 DesIII: alpha-D-Glucose-1-phosphate thymidylyltransferase desI, desII, desIII, desIV, desV, desVI, and desVIII はdeoxysugar生合成を担う。 Related Reference ACC Q9AGY4 PmId PMID 12147463: Homologs of the Rml enzymes from Salmonella enterica are responsible for dTDP-beta-L-rhamnose biosynthesis in the gram-positive thermophile Aneurinibacillus thermoaerophilus DSM 10155. (Appl Environ Microbiol. , 2002) Curator's comment: 59th(Q9AGY4) 60%, 6e-98 Aneurinibacillus thermoaerophilus_rmlA Glucose-1-phosphate thymidylyltransferase(EC 2.7.7.24) 活性測定あり
- desII (Pikro_00150, AF079762 50700-49243, -): SAM-dependent NDP-hexose C-4 deaminase/C-3 dehydrogenase. desosamine; 2.3 modification addition of sugar moiety
  PMID 9770448: A gene cluster for macrolide antibiotic biosynthesis in Streptomyces venezuelae: architecture of metabolic diversity. (Proc Natl Acad Sci U S A. , 1998) PMID 19746907: Characterization and mechanistic studies of DesII: a radical S-adenosyl-L-methionine enzyme involved in the biosynthesis of TDP-D-desosamine. (J Am Chem Soc. , 2009) PMID 20121093: Stoichiometry of the redox neutral deamination and oxidative dehydrogenation reactions catalyzed by the radical SAM enzyme DesII. (J Am Chem Soc. , 2010) PMID 23329328: EPR-kinetic isotope effect study of the mechanism of radical-mediated dehydrogenation of an alcohol by the radical SAM enzyme DesII. (Proc Natl Acad Sci U S A. , 2013) PMID 25826575: Mechanistic Investigation of the Radical S-Adenosyl-L-methionine Enzyme DesII Using Fluorinated Analogues. (J Am Chem Soc. , 2015) Curator's comment: [PMID: 9770448](1998) 12員環骨格を持つMethymycin and Neomethymycinと、14員環骨格を持つNarbomycin and Pikromycinの生合成で共有されるclusterの同定。 DesII: Reductase? --- [PMID: 19746907](2009) desosamine生合成において、DesIIはdTDP-4-amino-4,6-dideoxy-D-glucose → dTDP-3-keto-4,6-dideoxy-D-glucose への変換を担う。 DesIIはradical S-adenosyl-L-methionine(SAM) enzyme superfamilyのメンバーである。 いくつかのhexoseのC-3, C-4での反応を触媒でき、C-4でのamino基はredox neutral deamination reactionを、C-4でのhydroxyl基の存在はC-3でのdehydrogenationを導く。C-4 hydroxyl基がaxialだと基質にならない。 DesII反応産物のHPLC解析、DesII reactionのsteady state kinetic parameters測定あり。 ↓この続報あり [PMID: 20121093](2010) [PMID: 23329328](2013) [PMID: 25826575](2015)
- desI (Pikro_00160, AF079762 51944-50697, -): putative NDP-hexose C-4 aminotransferase. desosamine; 2.3 modification addition of sugar moiety; EC 2.6.1.-
  PMID 9770448: A gene cluster for macrolide antibiotic biosynthesis in Streptomyces venezuelae: architecture of metabolic diversity. (Proc Natl Acad Sci U S A. , 1998) PMID 17630700: Molecular architecture of DesI: a key enzyme in the biosynthesis of desosamine. (Biochemistry. , 2007) Curator's comment: [PMID: 9770448](1998) 12員環骨格を持つMethymycin and Neomethymycinと、14員環骨格を持つNarbomycin and Pikromycinの生合成で共有されるclusterの同定。 DesI: 4-Dehydrase --- [PMID: 17630700](2007) PLP-dependent aminotransferase_DesIのX線結晶構造解析。 DesIをその反応産物であるdTDP-4-amino-4,6-dideoxyglucoseとの複合体で解析。 DesIと同様に産物のdideoxyglucosyl基とタンパクとの間の水素結合相互作用がないHelicobacter pylori_PseCとの構造比較から、転移する糖の向きの違いを説明している。 Related Reference PmId PMID 16514147: In vivo characterization of the dTDP-D-desosamine pathway of the megalomicin gene cluster from Micromonospora megalomicea. (Microbiology. , 2006) Curator's comment: megalomicin生合成gene clusterにおいて、megosamine生合成経路は実験的に確認され、それまでの経路は再構築されている。
- pikC picK (Pikro_00170, AF079139 52311-53561, +): cytochrome P450. C-12 hydroxylate; 3.3 modification reduction
  note: cytochrome P450 monooxygenase
  PMID 9770448: A gene cluster for macrolide antibiotic biosynthesis in Streptomyces venezuelae: architecture of metabolic diversity. (Proc Natl Acad Sci U S A. , 1998) PMID 9778370: Characterization of the macrolide P-450 hydroxylase from Streptomyces venezuelae which converts narbomycin to picromycin. (Biochemistry. , 1998) PMID 9831532: Hydroxylation of macrolactones YC-17 and narbomycin is mediated by the pikC-encoded cytochrome P450 in Streptomyces venezuelae. (Chem Biol. , 1998) PMID 11720530: Isolation and structure determination of novamethymycin, a new bioactive metabolite of the methymycin biosynthetic pathway in Streptomyces venezuelae. (J Nat Prod. , 2001) PMID 16724858: Neopikromycin and novapikromycin from the pikromycin biosynthetic pathway of Streptomyces venezuelae. (J Nat Prod. , 2006) PMID 16825192: The structural basis for substrate anchoring, active site selectivity, and product formation by P450 PikC from Streptomyces venezuelae. (J Biol Chem. , 2006) PMID 17915876: Engineering and analysis of a self-sufficient biosynthetic cytochrome P450 PikC fused to the RhFRED reductase domain. (J Am Chem Soc. , 2007) PMID 19124459: Analysis of transient and catalytic desosamine-binding pockets in cytochrome P-450 PikC from Streptomyces venezuelae. (J Biol Chem. , 2009) PMID 19833867: Selective oxidation of carbolide C-H bonds by an engineered macrolide P450 mono-oxygenase. (Proc Natl Acad Sci U S A. , 2009) PMID 24627965: Directing group-controlled regioselectivity in
- pikD (Pikro_00180, AF079139 53694-56480, +): LuxR family transcriptional regulator. 4.1 transcriptional regulator